Organism: Bacillus subtilis 168
Source: DBTBS 4.1
Positions: relative to the transcription start

Repressed targets (23):
- acsA, acetyl-CoA synthetase: SigA promoter, Fisher SH (1999): Unpublished data
- citB, aconitate hydratase (bifunctional aconitase): SigA promoter, Kim HJ, et al. (2002): RG FT
- comK, competence transcription factor (CTF): SigA promoter, site AAATATCATTAAAAGATGATTTTATCTTAAATGTTAAAAAAACCTGTCGTTTTACAAAAACAGAT at -77:-13, Serror P, et al. (1996): DB FT GS
Operon dppABCDE
  - dppA, D-alanyl-aminopeptidase: SigA promoter, site ATTTGTTAGAATATTCATAATTTAGTAAAAAAGGAGGA at -7:+31, Serror P, et al. (1996): GS FT
- gabP, gamma-aminobutyrate (GABA) permease; proline permease: SigA promoter, Ferson AE, et al. (1996): DB DP
- hag, flagellin protein: SigD promoter, site CATATTCAGGGAGGAACAAAACAATGAGAATTAACCACAATATTGCAGCGCTTAACACAC at +70:+129, Bergara F, et al. (2003): DB RG GS FT
Operon hut
  - hutP, transcriptional antiterminator: SigA promoter, site CTCAGTTAATAGTTATCAGAATTTTT at -3:+23, Fisher SH, et al. (1996): DB DP
Operon ilvA-ypmP
  - ilvA, threonine dehydratase: Molle V, et al. (2003): AR; Mader U, et al. (2004): NB
  - ypmP, hypothetical protein
Operon ilvBHC-leuABCD
  - ilvB, acetohydroxy-acid synthase (large subunit): SigA promoter, site TCTTCCATGTTTATATAAAATTAAATAATTCTGGTGTATTCTTGATAGATTAATAAAAAAATTATAAAAACTTTTAACATTTGCAATTCCTTTTGTACCAATAATGAAAGCGTATACAATATAGATTGATTAATCAAAATTGTCTAATAATTTTAAAAAATGCTGTTGACACTGCGTCCAAAGCGGCGTAATATGAGTTC at -199:+1, Molle V, et al. (2003): CH RG GS; Mader U, et al. (2004): NB; Shivers RP, et al. (2004): FT
  - ilvH, acetohydroxy-acid synthase (small subunit)
  - ilvC, acetohydroxy-acid isomeroreductase (NADP-dependent)
  - leuA, 2-isopropylmalate synthase
  - leuB, 3-isopropylmalate dehydrogenase
  - leuC, 3-isopropylmalate dehydratase (large subunit)
  - leuD, 3-isopropylmalate dehydratase (small subunit)
- ilvD, dihydroxy-acid dehydratase: Molle V, et al. (2003): CH RG GS; Mader U, et al. (2004): NB
Operon ptb-bcd-buk-lpdV-bkdAABB
  - ptb, phosphate BCFA and butyryl coenzyme A transferase: SigL promoter, Debarbouille M, et al. (1999): RG
Operon rapC-phrC
  - rapC, response regulator aspartate phosphatase: SigA promoter, Lazazzera BA, et al. (1999): RG
Operon srfAA-srfAB-comS-srfAC-srfAD
  - srfAA, surfactin synthetase: SigA promoter, site CGGTGATAAAAACATTTTTTTCATTTAAACTGAACGGTAGAAAGATAAAAAATATTGAAAACAATGAATAAATAGCCAAAATTGGTT at -38:+49, Wray LV Jr, et al. (1996): DB FT GS
Operon ureABC
  - ureA, urease (gamma subunit): SigA promoter, Debarbouille M, et al. (1997): DP DB
- ybgE: Molle V, et al. (2003): CH RG GS; Mader U, et al. (2004): NB
- yhdG: sigA promoter, site AATTTGTCGATTTTTCTAACAATTTTGTTTTCATTT at -64:-28, Belitsky BR, et al. (2011): GS FP RG; SigA promoter, site GTTACTCATGAATTCAGAAAATTCAAATAAAATA at +62:+95, Belitsky BR, et al. (2011): FP RG GS

Regulon: CodY regulon
transcriptional regulator; negative regulation of srfA and comK genes (in the presence of casamino-acids), dpp operon
Regulator gene: transcriptional regulator, GTP and BCAA-dependent
Factor type: Unique (MITOCH-CARRIER)
Consensus sequence: No consensus seq has been deduced: A+T rich stretch?
